RHEA:66548: 4-nitrophenol + 3'-phosphoadenylyl sulfate = 4-nitrophenyl sulfate + adenosine 3',5'-bisphosphate

Left side:
- 4-nitrophenol [4-nitrophenolate]: CHEBI:57917; formula C6H4NO3, charge -1; SMILES O=[N+]([O-])c1ccc([O-])cc1
- 3'-phosphoadenylyl sulfate [3'-phosphonato-5'-adenylyl sulfate(4−)]: CHEBI:58339; formula C10H11N5O13P2S, charge -4; SMILES Nc1ncnc2c1ncn2[C@@H]1O[C@H](COP(=O)([O-])OS(=O)(=O)[O-])[C@@H](OP(=O)([O-])[O-])[C@H]1O
Right side:
- 4-nitrophenyl sulfate: CHEBI:140994; formula C6H4NO6S, charge -1; SMILES O=[N+]([O-])c1ccc(OS(=O)(=O)[O-])cc1
- adenosine 3',5'-bisphosphate [adenosine 3',5'-bismonophosphate(4−)]: CHEBI:58343; formula C10H11N5O10P2, charge -4; SMILES Nc1ncnc2c1ncn2[C@@H]1O[C@H](COP(=O)([O-])[O-])[C@@H](OP(=O)([O-])[O-])[C@H]1O
Reaction SMILES (left to right): O=[N+]([O-])C1=CC=C([O-])C=C1.NC1=NC=NC2=C1N=CN2[C@@H]1O[C@H](COP(=O)([O-])OS(=O)(=O)[O-])[C@@H](OP(=O)([O-])[O-])[C@H]1O>>O=[N+]([O-])C1=CC=C(OS(=O)(=O)[O-])C=C1.NC1=NC=NC2=C1N=CN2[C@@H]1O[C@H](COP(=O)([O-])[O-])[C@@H](OP(=O)([O-])[O-])[C@H]1O
Status: approved, chemically balanced.
Gene Ontology function: GO:0004062 aryl sulfotransferase activity
Cross-references: Reactome R-HSA-176646.4
Specific form of: a phenol + 3'-phosphoadenylyl sulfate = an aryl sulfate + adenosine 3',5'-bisphosphate + H(+) (RHEA:12164)

Enzymes curated in Swiss-Prot (9 proteins, 7 organisms):
- Caenorhabditis elegans: ssu-1, Sulfotransferase ssu-1 (Q9U2Z2; experimental; PMID:16567400)
- Homo sapiens (Human): SULT1A3, Sulfotransferase 1A3 (P0DMM9; physiological direction left-to-right; experimental; PMID:8093002); SULT1A4, Sulfotransferase 1A4 (P0DMN0; physiological direction left-to-right; by similarity); SULT1A1, Sulfotransferase 1A1 (P50225; physiological direction left-to-right; experimental; PMID:8093002)
- Bos taurus (Bovine): SULT1A1, Sulfotransferase 1A1 (P50227; physiological direction left-to-right; by similarity)
- Canis lupus familiaris (Dog) (Canis familiaris): SULT1A1, Sulfotransferase 1A1 (Q29476; physiological direction left-to-right; by similarity)
- Macaca fascicularis (Crab-eating macaque) (Cynomolgus monkey): SULT1A1, Sulfotransferase 1A1 (P52846; physiological direction left-to-right; by similarity)
- Mus musculus (Mouse): Sult1a1, Sulfotransferase 1A1 (P52840; physiological direction left-to-right; by similarity)
- Rattus norvegicus (Rat): Sult1a1, Sulfotransferase 1A1 (P17988; physiological direction left-to-right; by similarity)

Literature: PMID:9443824, PMID:16567400
